Perturbation of cholesterol leads to Hepatotoxicity
Key event relationship 1377, AOP-Wiki
Upstream event: Perturbation of cholesterol
Downstream event: Hepatotoxicity

Part of:
- Perturbation of cholesterol and glutathione homeostasis leading to hepatotoxicity: Integrated multi-OMICS approach for building AOP (AOP 209)